Equation: trans-4-hydroxy-L-prolyl-[protein] + UDP-beta-L-arabinofuranose = O-(beta-L-arabinofuranosyl)-trans-4-hydroxy-L-prolyl-[protein] + UDP + H(+)
Left side:
- trans-4-hydroxy-L-prolyl-[protein]: GENERIC:12408; reactive part trans-4-hydroxy-L-proline residue (CHEBI:61965)
- UDP-beta-L-arabinofuranose [UDP-β-L-arabinofuranose(2−)]: CHEBI:61463; formula C14H20N2O16P2, charge -2; SMILES O=c1ccn([C@@H]2O[C@H](COP(=O)([O-])OP(=O)([O-])O[C@H]3O[C@@H](CO)[C@H](O)[C@H]3O)[C@@H](O)[C@H]2O)c(=O)[nH]1
Right side:
- O-(beta-L-arabinofuranosyl)-trans-4-hydroxy-L-prolyl-[protein]: GENERIC:12409; reactive part O-(beta-L-arabinofuranosyl)-trans-4-hydroxy-L-proline residue (CHEBI:131610)
- UDP [UDP(3−)]: CHEBI:58223; formula C9H11N2O12P2, charge -3; SMILES O=c1ccn([C@@H]2O[C@H](COP(=O)([O-])OP(=O)([O-])[O-])[C@@H](O)[C@H]2O)c(=O)[nH]1
- H(+) [hydron]: CHEBI:15378; formula H, charge 1; SMILES [H+]
Reaction SMILES (left to right): *C(=O)[C@@H]1C[C@@H](O)CN1*.O=C1C=CN([C@@H]2O[C@H](COP(=O)([O-])OP(=O)([O-])O[C@H]3O[C@@H](CO)[C@H](O)[C@H]3O)[C@@H](O)[C@H]2O)C(=O)N1>>*C(=O)[C@@H]1C[C@@H](O[C@H]2O[C@@H](CO)[C@H](O)[C@H]2O)CN1*.O=C1C=CN([C@@H]2O[C@H](COP(=O)([O-])OP(=O)([O-])[O-])[C@@H](O)[C@H]2O)C(=O)N1.[H+]
Status: approved, chemically balanced.

Enzymes curated in Swiss-Prot (7 proteins, 4 organisms):
- Arabidopsis thaliana (Mouse-ear cress): HPAT2 (Q494Q2; experimental; PMID:24036508); HPAT1 (Q8W4E6; experimental; PMID:24036508); HPAT3 (Q9FY51; experimental; PMID:24036508)
- Lotus japonicus (Lotus corniculatus var. japonicus): PLENTY (A0A0A1H7M6; physiological direction left-to-right; experimental; PMID:30351431)
- Medicago truncatula (Barrel medic) (Medicago tribuloides): RDN1 (E9KID2; physiological direction left-to-right; curator inference); RDN2 (G7LG31; physiological direction left-to-right; curator inference)
- Pisum sativum (Garden pea) (Lathyrus oleraceus): NOD3 (E9KID3; physiological direction left-to-right; curator inference)

Literature: PMID:24036508, PMID:26577059

Enzyme classification: EC 2.4.2.58, hydroxyproline O-arabinosyltransferase
Gene Ontology function: GO:1990585 hydroxyproline O-arabinosyltransferase activity
Cross-references: MetaCyc RXN-15011
Rhea entry RHEA:49472.
